MNXR158603: HMR 2775

Reaction: (R)-carnitine (MNXM1105737) [side 1] + 10Z,13Z,16Z-Docosatrienoylcarnitine (MNXM744524) [side 2] = (R)-carnitine (MNXM1105737) [side 2] + 10Z,13Z,16Z-Docosatrienoylcarnitine (MNXM744524) [side 1]
Mass and charge balanced. Transport between compartments.
Compounds:
- (R)-carnitine (MNXM1105737; chebi:16347), C7H15NO3, charge 0, SMILES C[N+](C)(C)C[C@H](O)CC(=O)[O-]
- 10Z,13Z,16Z-Docosatrienoylcarnitine (MNXM744524; biggM:M00263), C29H51NO4, charge 0, SMILES CCCCC/C=C\C/C=C\C/C=C\CCCCCCCCC(=O)OC(CC(=O)[O-])C[N+](C)(C)C

The same reaction in each source database:
- BiGG HMR_2775 (HMR 2775): L-Carnitine [cytosol] + 10Z,13Z,16Z-Docosatrienoylcarnitine [mitochondrion] = L-Carnitine [mitochondrion] + 10Z,13Z,16Z-Docosatrienoylcarnitine [cytosol]
